Text mining of the figure suggests these Homo sapiens genes: MYB, BCL6, FABP4, GTF3A, TFAP2A, SIAE, MAPK1, MAPK3, MAPK11, MAPK12, MAPK13, MAPK14, MAPK8, MAPK9, MAPK10, SGSM3

Caption: (A). A simplified phylogenetic tree of the POZ domain transcription factors illustrating the concept of the lineage-specific expansion. Note that the transcription factors from a given lineage are closer to its paralogs than to those from other lineages. The domain architectures of selected proteins are shown to the right. C2H2- Zinc-finger domain; AT- AT-hook DNA binding domain; Bzip- basic zipper domain; the C-terminal domain in pipsqueak is a helix-turn-helix domain. (B). Examples of lineage-specific gene expansions in various transcription factor families in different eukaryotic lineages which are labeled by genus name. All LSEs from one lineage are colored in the same away. The Myb/SANT domains expanded in Drosophila represent a family of helix-turn-helix DNA transcription factors typified by the Zeste protein. (C). The ubiquitin and kinase pathways are shown to illustrate LSEs occurring in component proteins of the pathway that are at termini.
Paper: Apprehending multicellularity: regulatory networks, genomics and evolution. L. Aravind, et al. Birth Defects Res C Embryo Today. ;87(2):143-164. PMC2754411, F4
Pathway figure: Apprehending multicellularity: regulatory networks, genomics and evolution
